Caption: Glycerophospholipid synthesis pathway in T. gondii
Paper: Lipid metabolism: the potential targets for toxoplasmosis treatment. Tian-Yi He, et al. Parasit Vectors. 2024;17(NA). PMC10916224, F2
Pathway figure: Glycerophospholipid synthesis pathway in T
